Pathway: L-serine biosynthesis
Organism: Pseudomonas aeruginosa (strain LESB58)

Class: Amino-acid biosynthesis

Sub-pathway: L-serine from 3-phospho-D-glycerate
Step 2 of 3: Phosphoserine aminotransferase, gene serC (PLES_19011), UniProt B7V9J9, EC 2.6.1.52
  O-phospho-L-serine + 2-oxoglutarate = 3-phosphooxypyruvate + L-glutamate [RHEA:14329]
  4-(phosphooxy)-L-threonine + 2-oxoglutarate = (R)-3-hydroxy-2-oxo-4-phosphooxybutanoate + L-glutamate [RHEA:16573]
  Cofactors: pyridoxal 5'-phosphate
  Location: Cytoplasm
  Evidence for the pathway: by sequence model
